Pathway figure: Blockade of the CD47-SIRPA signaling pathway initiates an adaptive immune response to kill tumor cells
Paper: Progress in cancer research on the regulator of phagocytosis CD47, which determines the fate of tumor cells (Review). Fan Wu, et al. Oncol Lett. 2024 Jun;27(6). PMC11027102, F3
Candidate Homo sapiens genes, from OCR of the figure and alias matching: CGAS, SIRPA, CD47

Caption: Blockade of the CD47-SIRPα signaling pathway initiates an adaptive immune response to kill tumor cells. Blockade of the CD47-SIRPα signaling axis inhibits the degradation of tumor-derived mtDNA through the activation of NOX2, which, once in the cytoplasm of the DC, is recognized by cGAS, further activating the cGAS-cGAMP-STING signaling pathway to release INF-γ, thus promoting T cells to initiate adaptive immune response and kill tumor cells (schematic generated with figdraw). mtDNA, mitochondrial DNA; DC, dendritic cell; NOX, NADPH oxidase; cGAMP, cyclic GMP-AMP; cGAS, cGAMP synthase; INF, interferon; STING, INF gene stimulating factor
